SUMO-activating enzyme subunit 1 (gene SAE1, UniProt Q9UBE0, HMDBP11566, locus 19q13.32); also called Ubiquitin-like 1-activating enzyme E1A

Organism: Homo sapiens
Type: enzyme
Location: Nucleus
General function: Involved in catalytic activity
Specific function: The heterodimer acts as a E1 ligase for SUMO1, SUMO2, SUMO3, and probably SUMO4. It mediates ATP-dependent activation of SUMO proteins followed by formation of a thioester bond between a SUMO protein and a conserved active site cysteine residue on UBA2/SAE2
Domains: ThiF (PF00899)

Associated metabolites
Adenosine monophosphate; Pyrophosphate; Adenosine triphosphate; Phosphate

Gene Ontology
Function: small protein activating enzyme activity; catalytic activity; binding
Process: metabolic process; protein modification process; macromolecule modification; macromolecule metabolic process

References
PMID 14702039, PMID 15489334, PMID 19413330, PMID 17525332, PMID 11042152, PMID 11451954, PMID 16620772, PMID 9920803, PMID 10217437, PMID 10187858, PMID 11481243, PMID 15660128, PMID 20164921